Organism: Rickettsia felis (strain ATCC VR-1525 / URRWXCal2) (Rickettsia azadi)

Member: Lipid-A-disaccharide synthase, gene lpxB (RF_0519), UniProt Q4UJN0, EC 2.4.1.182
  a lipid X + a UDP-2-N,3-O-bis[(3R)-3-hydroxyacyl]-alpha-D-glucosamine = a lipid A disaccharide + UDP + H(+) [RHEA:67828]
  Function: Condensation of UDP-2,3-diacylglucosamine and 2,3-diacylglucosamine-1-phosphate to form lipid A disaccharide, a precursor of lipid A, a phosphorylated glycolipid that anchors the lipopolysaccharide to the outer membrane of the cell.
  Evidence for the pathway: by sequence model
Member: UDP-3-O-acylglucosamine N-acyltransferase, gene lpxD (RF_0008), UniProt Q4UNJ8, EC 2.3.1.191
  a UDP-3-O-[(3R)-3-hydroxyacyl]-alpha-D-glucosamine + a (3R)-hydroxyacyl-[ACP] = a UDP-2-N,3-O-bis[(3R)-3-hydroxyacyl]-alpha-D-glucosamine + holo-[ACP] + H(+) [RHEA:53836]
  Evidence for the pathway: by sequence model

Pathway: LPS lipid A biosynthesis (bacterial outer membrane biogenesis) in Rickettsia felis (strain ATCC VR-1525 / URRWXCal2) (Rickettsia azadi).
